MIR147A (Homo sapiens): relations recorded in Comparative Toxicogenomics Database

MIR147A is affected by benzo[a]pyrene [PMID 27901495]; ochratoxin A [PMID 30428381]; sodium arsenite [PMID 28972549].